Known drug targets of proline metabolism
Proline Metabolism in Cancer: Emerging Roles in Redox Homeostasis and Therapeutic Opportunities. Tyrell C. Rossman, et al. Cancers (Basel). 2025 Oct;17(19). PMC12523316, F3

Known drug targets of proline metabolism. The core proline metabolic pathway is shown above with selected compounds targeting PYCR1 and PRODH1

Automatic matches of the figure's words to Homo sapiens gene names (unchecked): PYCR3, PYCR2, OAT
